39S ribosomal subunit, mitochondrial
Homo sapiens, CORUM

With the exception of MRPL36 and MRPL42, all proteins of the large ribosomal subunit from ribosomes of Bos taurus were identified in a proteomic approach (PMID:11551941). At the time of annotation, about half of the bovine subunits were not found in the UniProt database.

Synonyms: Large ribosomal subunit, mitochondrial
Functions: mitochondrial matrix; translation
Purification: inferred by author
Reference: PMID 14681386

Subunits (48):
- MRPL34 (mitochondrial ribosomal protein L34): Large ribosomal subunit protein bL34m
- MRPL10 (mitochondrial ribosomal protein L10): Large ribosomal subunit protein uL10m
- MRPL42 (mitochondrial ribosomal protein L42): Large ribosomal subunit protein mL42
- MRPL32 (mitochondrial ribosomal protein L32): Large ribosomal subunit protein bL32m
- MRPL22 (mitochondrial ribosomal protein L22): Large ribosomal subunit protein uL22m
- MRPL12 (mitochondrial ribosomal protein L12): Large ribosomal subunit protein bL12m
- MRPL27 (mitochondrial ribosomal protein L27): Large ribosomal subunit protein bL27m
- MRPL14 (mitochondrial ribosomal protein L14): Large ribosomal subunit protein uL14m
- MRPL4 (mitochondrial ribosomal protein L4): Large ribosomal subunit protein uL4m
- MRPL47 (mitochondrial ribosomal protein L47): Large ribosomal subunit protein uL29m
- MRPL16 (mitochondrial ribosomal protein L16): Large ribosomal subunit protein uL16m
- MRPL43 (mitochondrial ribosomal protein L43): Large ribosomal subunit protein mL43
- MRPL46 (mitochondrial ribosomal protein L46): Large ribosomal subunit protein mL46
- MRPL24 (mitochondrial ribosomal protein L24): Large ribosomal subunit protein uL24m
- MRPL52 (mitochondrial ribosomal protein L52): Large ribosomal subunit protein mL52
- MRPL51 (mitochondrial ribosomal protein L51): Large ribosomal subunit protein mL51
- MRPL13 (mitochondrial ribosomal protein L13): Large ribosomal subunit protein uL13m
- MRPL50 (mitochondrial ribosomal protein L50): Large ribosomal subunit protein mL50
- MRPL53 (mitochondrial ribosomal protein L53): Large ribosomal subunit protein mL53
- MRPL9 (mitochondrial ribosomal protein L9): Large ribosomal subunit protein bL9m
- MRPL28 (mitochondrial ribosomal protein L28): Large ribosomal subunit protein bL28m
- MRPL40 (mitochondrial ribosomal protein L40): Large ribosomal subunit protein mL40
- MRPL19 (mitochondrial ribosomal protein L19): Large ribosomal subunit protein bL19m
- MRPL44 (mitochondrial ribosomal protein L44): Large ribosomal subunit protein mL44
- MRPL11 (mitochondrial ribosomal protein L11): Large ribosomal subunit protein uL11m
- MRPL38 (mitochondrial ribosomal protein L38): Large ribosomal subunit protein mL38
- MRPL2 (mitochondrial ribosomal protein L2): Large ribosomal subunit protein uL2m
- MRPL23 (mitochondrial ribosomal protein L23): Large ribosomal subunit protein uL23m
- MRPL41 (mitochondrial ribosomal protein L41): Large ribosomal subunit protein mL41
- MRPL17 (mitochondrial ribosomal protein L17): Large ribosomal subunit protein bL17m
- MRPL3 (mitochondrial ribosomal protein L3): Large ribosomal subunit protein uL3m
- MRPL36 (mitochondrial ribosomal protein L36): Large ribosomal subunit protein bL36m
- MRPL33 (mitochondrial ribosomal protein L33): Large ribosomal subunit protein bL33m
- MRPL55 (mitochondrial ribosomal protein L55): Large ribosomal subunit protein mL55
- MRPL18 (mitochondrial ribosomal protein L18): Large ribosomal subunit protein uL18m
- MRPL39 (mitochondrial ribosomal protein L39): Large ribosomal subunit protein mL39
- MRPL45 (mitochondrial ribosomal protein L45): Large ribosomal subunit protein mL45
- MRPL54 (mitochondrial ribosomal protein L54): Large ribosomal subunit protein mL54
- MRPL21 (mitochondrial ribosomal protein L21): Large ribosomal subunit protein bL21m
- MRPL20 (mitochondrial ribosomal protein L20): Large ribosomal subunit protein bL20m
- MRPL1 (mitochondrial ribosomal protein L1): Large ribosomal subunit protein uL1m
- MRPL49 (mitochondrial ribosomal protein L49): Large ribosomal subunit protein mL49
- MRPL35 (mitochondrial ribosomal protein L35): Large ribosomal subunit protein bL35m
- MRPL37 (mitochondrial ribosomal protein L37): Large ribosomal subunit protein mL37
- MRPL15 (mitochondrial ribosomal protein L15): Large ribosomal subunit protein uL15m
- LACTB (lactamase beta): Serine beta-lactamase-like protein LACTB, mitochondrial
- MRPL30 (mitochondrial ribosomal protein L30): Large ribosomal subunit protein uL30m
- MRPL48 (mitochondrial ribosomal protein L48): Large ribosomal subunit protein mL48
